Relations of Homo sapiens LRRK1 in PhosphoSitePlus, through Pathway Commons

LRRK1 controls phosphorylation of CDK5RAP2 [PMID 26192437]; CLIP1 [PMID 23661607, 25413345]; NDEL1 [PMID 21677187, 24782546, 25814448, 36254578]; RAB7A [PMID 18578522, 18669648, 19690332, 20068231, 20164059, 20166139 and 24 more].
LRRK1 has its phosphorylation controlled by CDK1 [PMID 26192437, 36254578]; EGFR [PMID 22337768, 36744428]; PLK1 [PMID 26192437, 36254578]; PRKCA [PMID 36040231].